Category: Other;Tetraspanin
Organism: Homo sapiens
Source: Surfaceome, subclasses

Members (26):
CD151, CD37, CD53, CD63, CD82, CD9, PRPH2, TSPAN1, TSPAN11, TSPAN13, TSPAN14, TSPAN15, TSPAN17, TSPAN18, TSPAN2, TSPAN3, TSPAN31, TSPAN33, TSPAN4, TSPAN5, TSPAN6, TSPAN7, TSPAN8, TSPAN9, UPK1A, UPK1B